Automatic matches of the figure's words to Homo sapiens gene names (unchecked): CSF2, TNF, IL1RN, IL6R, IL1B, IL6, ANGPT2, VPS51, VWF, CASR, CXADR, PRKAR1A, SPG7, NR1I3, TRIM13, CXADRP1

Caption: CRS mechanisms. When engaging the tumor cells, CAR T cells become activated via the interaction between antigens and CARs that leads to the production of inflammatory cytokines such as TNF-α and interferon-gamma (IFN-γ). This cytokine release in turn activates the CD40-CD40L signaling pathway, reacting more prospectively to immune activation. When secreting granulocyte-macrophage colony-stimulating factor (GM-CSF), CAR T cells activate myeloid cells, and subsequently IL-1, IL-6, and interleukin-1 receptor antagonist (IL-1RA) are hence secreted. These cytokines act upon the endothelium and result in enhanced permeability of blood vessels. Furthermore, the release of Von Willebrand factor (vWF), angiotensin 2 (Ang-2), and IL-6 promotes endothelial activation responsible for tumor growth and immune response
Paper: Influence of CAR T-cell therapy associated complications. Mohammad Mussab Umair, et al. Front Oncol. 2025;15(NA). PMC11882432, F3
Pathway figure: CRS mechanisms
